Organism: Vibrio campbellii (strain ATCC BAA-1116)

Sub-pathway: glutathione from L-cysteine and L-glutamate
Step 1 of 2: Glutamate--cysteine ligase, gene gshA (VIBHAR_03486), UniProt A7MZY1, EC 6.3.2.2
  L-cysteine + L-glutamate + ATP = gamma-L-glutamyl-L-cysteine + ADP + phosphate + H(+) [RHEA:13285]
  Evidence for the pathway: by sequence model

Pathway: glutathione biosynthesis (sulfur metabolism) in Vibrio campbellii (strain ATCC BAA-1116).
